MNXR181042: alcohol dehydrogenase [NAD(P)+]

Reaction: NADH + H(+) + (S)-(-)-citronellal = (-)-menthol + NAD(+)
Mass and charge balanced.
Compounds:
- NADH (MNXM10; chebi:57945), C21H27N7O14P2, charge -2, SMILES NC(=O)C1=CN([C@@H]2O[C@H](COP(=O)([O-])OP(=O)([O-])OC[C@H]3O[C@@H](N4C=NC5=C4N=CN=C5N)[C@H](O)[C@@H]3O)[C@@H](O)[C@H]2O)C=CC1
- H(+) (MNXM1; mnx:PROTON), H, charge 1, SMILES [H+]
- (S)-(-)-citronellal (MNXM6560; chebi:368), C10H18O, charge 0, SMILES CC(C)=CCC[C@H](C)CC=O
- (-)-menthol (MNXM1346; chebi:15409), C10H20O, charge 0, SMILES CC(C)[C@@H]1CC[C@@H](C)C[C@H]1O
- NAD(+) (MNXM8; chebi:57540), C21H26N7O14P2, charge -1, SMILES NC(=O)C1=CC=C[N+]([C@@H]2O[C@H](COP(=O)([O-])OP(=O)([O-])OC[C@H]3O[C@@H](N4C=NC5=C4N=CN=C5N)[C@H](O)[C@@H]3O)[C@@H](O)[C@H]2O)=C1
EC numbers: 1.1.1.71 (alcohol dehydrogenase [NAD(P)(+)])

The same reaction in each source database:
- ModelSEED rxn35704 (alcohol dehydrogenase [NAD(P)+]; ALCOHOL-DEHYDROGENASE-NADP+-RXN.c.metaexp.--MENTHOL_CPD-7986_NAD_NADH; alcohol dehydrogenase [NAD(P)]; alcohol:NAD(P)+ oxidoreductase; aldehyde reductase (NADPH/NADH); retinal reductase): NAD + L-Menthol = NADH + H+ + (S)-(-)-Citronellal
